FGF12: pathway-derived functional interactions
Reactome functional interaction network. Organism: Homo sapiens.

- FGF12 acts on [activation] CALM3, SCN1B, SCN5A.
- FGF12 acts on and is inhibited (-) by [activation, inhibition] CAMK2A, CAMK2B, CAMK2D, CAMK2G.
- FGF12 is functionally linked, without direction, to [same reaction] RANGRF.